Oxygen (part 11 of 15)
Homo sapiens, Comparative Toxicogenomics Database, MeSH D010100

- Oxygen deficiency results in increased apoptotic DNA fragmentation, in HT29 Cells (PMID 10356289)
- 2-(2-amino-3-methoxyphenyl)-4H-1-benzopyran-4-one inhibits the reaction [euscaphic acid inhibits the reaction [Oxygen deficiency results in increased apoptotic process]], in Human Umbilical Vein Endothelial Cells, Cell Line, Transformed (PMID 32298737)
- 2-(2-amino-3-methoxyphenyl)-4H-1-benzopyran-4-one inhibits the reaction [Oxygen deficiency results in increased apoptotic process], in Human Umbilical Vein Endothelial Cells, Cell Line, Transformed (PMID 32298737)
- 2-(2-amino-3-methoxyphenyl)-4H-1-benzopyran-4-one promotes the reaction [tormentic acid inhibits the reaction [Oxygen deficiency results in increased apoptotic process]], in Human Umbilical Vein Endothelial Cells, Cell Line, Transformed (PMID 32298737)
- 2-(4-morpholinyl)-8-phenyl-4H-1-benzopyran-4-one inhibits the reaction [euscaphic acid inhibits the reaction [Oxygen deficiency results in increased apoptotic process]], in Human Umbilical Vein Endothelial Cells, Cell Line, Transformed (PMID 32298737)
- 2-(4-morpholinyl)-8-phenyl-4H-1-benzopyran-4-one inhibits the reaction [tormentic acid inhibits the reaction [Oxygen deficiency results in increased apoptotic process]], in Human Umbilical Vein Endothelial Cells, Cell Line, Transformed (PMID 32298737)
- 2-(4-morpholinyl)-8-phenyl-4H-1-benzopyran-4-one promotes the reaction [Oxygen deficiency results in increased apoptotic process], in Human Umbilical Vein Endothelial Cells, Cell Line, Transformed (PMID 32298737)
- ABCA1 protein inhibits the reaction [MIR20A mRNA promotes the reaction [Oxygen deficiency results in decreased apoptotic process]], in Pulmonary Artery, Myocytes, Smooth Muscle, Cells, Cultured (PMID 32720422)
- acetovanillone inhibits the reaction [Oxygen deficiency inhibits the reaction [Etoposide results in increased apoptotic process]], in Skin, Cell Line, Tumor (PMID 23144690)
- Acetylcysteine inhibits the reaction [Oxygen deficiency results in increased apoptotic process], in Human Umbilical Vein Endothelial Cells (PMID 26906511)
- ACSL1 protein inhibits the reaction [MIR19A mRNA promotes the reaction [Metformin inhibits the reaction [Oxygen deficiency results in increased apoptotic process]]], in Myocytes, Cardiac, Cell Line (PMID 33476677)
- AHR mutant form promotes the reaction [Oxygen results in increased apoptotic process], in Fetus, Lung, Microvessels, Endothelial Cells, Cells, Cultured (PMID 25831079)
- [betulin co-treated with Oxygen deficiency] results in increased apoptotic process, in Lung, Cell Line, Tumor (PMID 33181113)
- [Betulinic Acid co-treated with Oxygen deficiency] results in increased apoptotic process, in Lung, Cell Line, Tumor (PMID 33181113)
- cyclopamine inhibits the reaction [SHH protein inhibits the reaction [[Oxygen deficiency co-treated with Glucose deficiency] results in increased apoptotic process]], in Kidney Tubules, Epithelial Cells, Cells, Cultured (PMID 27481074)
- diphenyleneiodonium inhibits the reaction [Oxygen deficiency results in increased apoptotic process], in Human Umbilical Vein Endothelial Cells (PMID 26906511)
- euscaphic acid inhibits the reaction [Oxygen deficiency results in increased apoptotic process], in Human Umbilical Vein Endothelial Cells, Cell Line, Transformed (PMID 32298737)
- FLT1 protein affects the reaction [Oxygen deficiency inhibits the reaction [Etoposide results in increased apoptotic process]], in Skin, Cell Line, Tumor (PMID 23144690)
- Folic Acid inhibits the reaction [Oxygen deficiency results in increased apoptotic process], in Human Umbilical Vein Endothelial Cells (PMID 26906511)
- GLRX affects the reaction [Oxygen deficiency affects the reaction [Acetylcysteine results in increased apoptotic process]], in Cell Line, Tumor, Pancreas (PMID 17468103)
- HIF1A mutant form inhibits the reaction [Oxygen deficiency inhibits the reaction [Etoposide results in increased apoptotic process]], in Skin, Cell Line, Tumor (PMID 23144690)
- Ibuprofen promotes the reaction [Oxygen deficiency results in decreased apoptotic process], in Neutrophils, Cells, Cultured (PMID 15263833)
- icariin inhibits the reaction [[Oxygen co-treated with Oxygen deficiency] results in increased apoptotic process], in Caco-2 Cells (PMID 25472572)
- KDR protein affects the reaction [Oxygen deficiency inhibits the reaction [Etoposide results in increased apoptotic process]], in Skin, Cell Line, Tumor (PMID 23144690)
- KL protein affects the reaction [pregna-4,17-diene-3,16-dione inhibits the reaction [Oxygen deficiency results in increased apoptotic process]], in Kidney Tubules, Proximal, Cell Line, Transformed (PMID 35123992)
- Metformin inhibits the reaction [Oxygen deficiency results in increased apoptotic process], in Myocytes, Cardiac, Cell Line (PMID 33476677)
- MIR19A mRNA promotes the reaction [Metformin inhibits the reaction [Oxygen deficiency results in increased apoptotic process]], in Myocytes, Cardiac, Cell Line (PMID 33476677)
- MIR20A mRNA promotes the reaction [Oxygen deficiency results in decreased apoptotic process], in Pulmonary Artery, Myocytes, Smooth Muscle, Cells, Cultured (PMID 32720422)
- Niacinamide inhibits the reaction [icariin inhibits the reaction [[Oxygen co-treated with Oxygen deficiency] results in increased apoptotic process]], in Caco-2 Cells (PMID 25472572)
- Niacinamide inhibits the reaction [salvin inhibits the reaction [[Oxygen deficiency co-treated with Oxygen] results in increased apoptotic process]], in Hep G2 Cells (PMID 24557422)
- Niacinamide promotes the reaction [[Oxygen deficiency co-treated with Oxygen] results in increased apoptotic process], in Hep G2 Cells (PMID 24557422)
- Nitric Oxide inhibits the reaction [Oxygen deficiency results in increased apoptotic process], in HT29 Cells (PMID 10356289)
- [Oxygen co-treated with Oxygen deficiency] results in increased apoptotic process, in Caco-2 Cells (PMID 25472572)
- Oxygen deficiency affects the reaction [Acetylcysteine results in increased apoptotic process], in Cell Line, Tumor, Pancreas (PMID 17468103)
- Oxygen deficiency affects the reaction [Cisplatin results in increased apoptotic process], in Lung, Cell Line, Tumor (PMID 29690507)
- [Oxygen deficiency co-treated with Betulinic Acid] results in increased apoptotic process, in A549 Cells (PMID 33181113)
- [Oxygen deficiency co-treated with betulin] results in increased apoptotic process, in A549 Cells (PMID 33181113)
- [Oxygen deficiency co-treated with Oxygen] results in increased apoptotic process, in Hep G2 Cells (PMID 24557422)
- Oxygen deficiency inhibits the reaction [Etoposide results in increased apoptotic process], in Skin, Cell Line, Tumor (PMID 23144690)
- Oxygen deficiency promotes the reaction [4-methyl-N1-(3-phenylpropyl)benzene-1,2-diamine results in increased apoptotic process], in Cell Line, Tumor, Pancreas (PMID 17468103)
- Oxygen deficiency promotes the reaction [eprenetapopt promotes the reaction [Cisplatin results in increased apoptotic process]], in Lung, Cell Line, Tumor (PMID 29690507)
- Oxygen deficiency promotes the reaction [HIF1A mutant form results in increased apoptotic process], in Retina, Cell Line, Tumor (PMID 24860939)
- Oxygen deficiency results in decreased apoptotic process, in Neutrophils, Cells, Cultured (PMID 15263833)
- Oxygen deficiency results in decreased apoptotic process, in Mammary Glands, Human, Cell Line, Tumor (PMID 16213648)
- Oxygen deficiency results in decreased apoptotic process, in Pulmonary Artery, Myocytes, Smooth Muscle, Cells, Cultured (PMID 32720422)
- Oxygen deficiency results in increased apoptotic process, in HT29 Cells (PMID 10356289)
- Oxygen deficiency results in increased apoptotic process, in Pulmonary Artery, Myocytes, Smooth Muscle, Cell Line (PMID 29984229)
- Oxygen deficiency results in increased apoptotic process, in Pulmonary Artery, Endothelial Cells, Cell Line (PMID 29984229)
- Oxygen deficiency results in increased apoptotic process, in Human Umbilical Vein Endothelial Cells (PMID 26906511)
- Oxygen deficiency results in increased apoptotic process, in Myocytes, Cardiac, Cell Line (PMID 33476677)
- Oxygen deficiency results in increased apoptotic process, in Kidney Tubules, Proximal, Cell Line, Transformed (PMID 35123992)
- Oxygen deficiency results in increased apoptotic process, in Human Umbilical Vein Endothelial Cells, Cell Line, Transformed (PMID 32298737)
- Oxygen results in increased apoptotic process, in Fetus, Lung, Microvessels, Endothelial Cells, Cells, Cultured (PMID 25831079)
- pregna-4,17-diene-3,16-dione inhibits the reaction [Oxygen deficiency results in increased apoptotic process], in Kidney Tubules, Proximal, Cell Line, Transformed (PMID 35123992)
- salvin inhibits the reaction [[Oxygen deficiency co-treated with Oxygen] results in increased apoptotic process], in Hep G2 Cells (PMID 24557422)
- SHH protein inhibits the reaction [[Oxygen deficiency co-treated with Glucose deficiency] results in increased apoptotic process], in Kidney Tubules, Epithelial Cells, Cells, Cultured (PMID 27481074)
- TNFRSF8 protein inhibits the reaction [Oxygen deficiency results in increased apoptotic process], in Pulmonary Artery, Myocytes, Smooth Muscle, Cell Line (PMID 29984229)
- TNFRSF8 protein inhibits the reaction [Oxygen deficiency results in increased apoptotic process], in Pulmonary Artery, Endothelial Cells, Cell Line (PMID 29984229)
- tormentic acid inhibits the reaction [Oxygen deficiency results in increased apoptotic process], in Human Umbilical Vein Endothelial Cells, Cell Line, Transformed (PMID 32298737)
- [trichostatin A co-treated with Oxygen deficiency] results in increased apoptotic process, in Synovial Membrane, Fibroblasts, Cells, Cultured (PMID 26509796)
- U 0126 inhibits the reaction [Oxygen deficiency results in increased apoptotic process], in Human Umbilical Vein Endothelial Cells (PMID 26906511)
- VEGFA protein affects the reaction [Oxygen deficiency inhibits the reaction [Etoposide results in increased apoptotic process]], in Skin, Cell Line, Tumor (PMID 23144690)
- Oxygen deficiency results in decreased ATP biosynthetic process, in Kidney Tubules, Proximal, Cell Line, Transformed (PMID 25536518)
- bruceine D affects the reaction [[Oxygen deficiency affects ATP metabolic process] which affects the abundance of Adenosine Triphosphate], in Hepatocytes, Cell Line, Tumor (PMID 34900531)
- bruceine D affects the reaction [[Oxygen deficiency affects ATP metabolic process] which affects the abundance of Adenosine Triphosphate], in Hep G2 Cells (PMID 34900531)
- Oxygen deficiency affects ATP metabolic process, in Hepatocytes, Cell Line, Tumor (PMID 34900531)
- Oxygen deficiency affects ATP metabolic process, in Hep G2 Cells (PMID 34900531)
- [Oxygen deficiency affects ATP metabolic process] which affects the abundance of Adenosine Triphosphate, in Hepatocytes, Cell Line, Tumor (PMID 34900531)
- [Oxygen deficiency affects ATP metabolic process] which affects the abundance of Adenosine Triphosphate, in Hep G2 Cells (PMID 34900531)
- Melatonin inhibits the reaction [[Oxygen deficiency co-treated with Glucose deficiency] results in increased autophagy], in Endothelial Cells, Cell Line (PMID 21392095)
- NOS3 protein affects the reaction [[Oxygen deficiency co-treated with Glucose deficiency] results in increased autophagy], in Endothelial Cells, Cell Line (PMID 21392095)
- [Oxygen deficiency co-treated with Glucose deficiency] results in increased autophagy, in Endothelial Cells, Cell Line (PMID 21392095)
- Oxygen deficiency inhibits the reaction [Deoxyglucose results in increased autophagy], in Pancreas, Cell Line, Tumor (PMID 20593179)
- Oxygen deficiency inhibits the reaction [Deoxyglucose results in increased autophagy], in Mammary Glands, Human, Cell Line, Tumor (PMID 20593179)
- PCP4 protein inhibits the reaction [[Oxygen deficiency co-treated with Glucose deficiency] results in increased autophagy], in Endothelial Cells, Cell Line (PMID 21392095)
- Peroxynitrous Acid affects the reaction [[Oxygen deficiency co-treated with Glucose deficiency] results in increased autophagy], in Endothelial Cells, Cell Line (PMID 21392095)
- Oxygen deficiency results in decreased base-excision repair, in Colon, Cell Line, Tumor (PMID 25030372)
- [Oxygen deficiency results in decreased base-excision repair] which results in increased susceptibility to Hydrogen Peroxide, in Colon, Cell Line, Tumor (PMID 25030372)
- [Oxygen deficiency results in decreased base-excision repair] which results in increased susceptibility to Methyl Methanesulfonate, in Colon, Cell Line, Tumor (PMID 25030372)
- [Oxygen deficiency results in decreased base-excision repair] which results in increased susceptibility to potassium bromate, in Colon, Cell Line, Tumor (PMID 25030372)
- [1-oleoyl-2-acetylglycerol co-treated with Oxygen deficiency] results in increased calcium ion import, in Pulmonary Artery, Myocytes, Smooth Muscle, Cell Line (PMID 30831131)
- [cyclopiazonic acid co-treated with Oxygen deficiency] results in increased calcium ion import, in Pulmonary Artery, Myocytes, Smooth Muscle, Cell Line (PMID 30831131)
- fasudil inhibits the reaction [[1-oleoyl-2-acetylglycerol co-treated with Oxygen deficiency] results in increased calcium ion import], in Pulmonary Artery, Myocytes, Smooth Muscle, Cell Line (PMID 30831131)
- fasudil inhibits the reaction [[cyclopiazonic acid co-treated with Oxygen deficiency] results in increased calcium ion import], in Pulmonary Artery, Myocytes, Smooth Muscle, Cell Line (PMID 30831131)
- HIF1A protein affects the reaction [[1-oleoyl-2-acetylglycerol co-treated with Oxygen deficiency] results in increased calcium ion import], in Pulmonary Artery, Myocytes, Smooth Muscle, Cell Line (PMID 30831131)
- HIF1A protein affects the reaction [[cyclopiazonic acid co-treated with Oxygen deficiency] results in increased calcium ion import], in Pulmonary Artery, Myocytes, Smooth Muscle, Cell Line (PMID 30831131)
- RHOA protein affects the reaction [[1-oleoyl-2-acetylglycerol co-treated with Oxygen deficiency] results in increased calcium ion import], in Pulmonary Artery, Myocytes, Smooth Muscle, Cell Line (PMID 30831131)
- RHOA protein affects the reaction [[cyclopiazonic acid co-treated with Oxygen deficiency] results in increased calcium ion import], in Pulmonary Artery, Myocytes, Smooth Muscle, Cell Line (PMID 30831131)
- ROCK2 protein affects the reaction [[1-oleoyl-2-acetylglycerol co-treated with Oxygen deficiency] results in increased calcium ion import], in Pulmonary Artery, Myocytes, Smooth Muscle, Cell Line (PMID 30831131)
- ROCK2 protein affects the reaction [[cyclopiazonic acid co-treated with Oxygen deficiency] results in increased calcium ion import], in Pulmonary Artery, Myocytes, Smooth Muscle, Cell Line (PMID 30831131)
- Y 27632 inhibits the reaction [[1-oleoyl-2-acetylglycerol co-treated with Oxygen deficiency] results in increased calcium ion import], in Pulmonary Artery, Myocytes, Smooth Muscle, Cell Line (PMID 30831131)
- Y 27632 inhibits the reaction [[cyclopiazonic acid co-treated with Oxygen deficiency] results in increased calcium ion import], in Pulmonary Artery, Myocytes, Smooth Muscle, Cell Line (PMID 30831131)
- Oxygen deficiency results in increased cell adhesion, in U937 Cells (PMID 23486467)
- [[Oxygen deficiency results in increased expression of HIF1A protein] which results in increased expression of SORL1 protein] which results in increased cell adhesion, in U937 Cells (PMID 23486467)
- SORL1 protein affects the reaction [Oxygen deficiency results in increased cell adhesion], in U937 Cells (PMID 23486467)
- 6-Cyano-7-nitroquinoxaline-2,3-dione inhibits the reaction [Oxygen deficiency results in increased cell death], in Neurons, Cell Line, Tumor (PMID 11809906)
- Acetylcysteine affects the reaction [Oxygen deficiency affects the reaction [cupric oxide analog results in increased cell death]], in Lung, Cell Line, Tumor (PMID 27270449)
- Dizocilpine Maleate inhibits the reaction [Oxygen deficiency results in increased cell death], in Neurons, Cell Line, Tumor (PMID 11809906)
- Oxygen affects the reaction [Oxygen deficiency affects cell death], in Prostate, Cell Line, Tumor (PMID 26087400)
- Oxygen deficiency affects cell death, in Prostate, Cell Line, Tumor (PMID 26087400)
- Oxygen deficiency affects the reaction [cupric oxide analog results in increased cell death], in Lung, Cell Line, Tumor (PMID 27270449)
- Oxygen deficiency affects the reaction [ferric oxide analog results in increased cell death], in Lung, Cell Line, Tumor (PMID 27270449)
- Oxygen deficiency affects the reaction [Hydroxyl Radical results in increased cell death], in Aorta, Endothelial Cells, Cells, Cultured (PMID 7929072)
- [[Oxygen deficiency co-treated with Glucose deficiency] co-treated with Oxygen] results in increased cell death, in Neurons, Cell Line, Tumor (PMID 25972164)
- [Oxygen deficiency co-treated with Glucose deficiency] results in increased cell death, in Neurons, Cell Line, Tumor (PMID 12614479)
- [Oxygen deficiency co-treated with Glucose deficiency] results in increased cell death, in Brain, Endothelial Cells, Cell Line, Transformed (PMID 28400208)
- [Oxygen deficiency co-treated with Tetrachlorodibenzodioxin] results in increased cell death, in Mammary Glands, Human, Cell Line, Tumor (PMID 16226770)
- Oxygen deficiency inhibits the reaction [anhydrovitamin A results in increased cell death], in Jurkat Cells (PMID 18676402)
- Oxygen deficiency inhibits the reaction [Fenretinide results in increased cell death], in Jurkat Cells (PMID 18676402)
- Oxygen deficiency promotes the reaction [Celecoxib results in increased cell death], in Prostate, Cell Line, Tumor (PMID 26087400)
- Oxygen deficiency results in increased cell death, in Fetus, Astrocytes, Cell Line, Transformed (PMID 24557580)
- Oxygen deficiency results in increased cell death, in Neurons, Cell Line, Tumor (PMID 11809906)
- Oxygen deficiency results in increased cell death, in Hep G2 Cells (PMID 36513130)
- [Oxygen deficiency results in increased susceptibility to Fenretinide] which results in increased cell death, in Leukocytes, Tumor Cells, Cultured (PMID 20038611)
- Oxygen results in increased cell death, in Cell Line, Tumor, Lung (PMID 11238020)
- [Raloxifene Hydrochloride co-treated with Oxygen deficiency] results in increased cell death, in Brain, Cell Line, Tumor (PMID 33203845)
- Acetylcysteine inhibits the reaction [Cisplatin promotes the reaction [[Oxygen deficiency co-treated with eprenetapopt] results in decreased cell growth]], in Lung, Cell Line, Tumor (PMID 29690507)
- Acetylcysteine inhibits the reaction [eprenetapopt promotes the reaction [[Oxygen deficiency co-treated with Cisplatin] results in decreased cell growth]], in Lung, Cell Line, Tumor (PMID 29690507)
- Acetylcysteine inhibits the reaction [[Oxygen deficiency co-treated with Cisplatin] results in decreased cell growth], in Lung, Cell Line, Tumor (PMID 29690507)
- Acetylcysteine inhibits the reaction [[Oxygen deficiency co-treated with eprenetapopt] results in decreased cell growth], in Lung, Cell Line, Tumor (PMID 29690507)
- Cisplatin promotes the reaction [[Oxygen deficiency co-treated with eprenetapopt] results in decreased cell growth], in Lung, Cell Line, Tumor (PMID 29690507)
- eprenetapopt inhibits the reaction [Oxygen deficiency inhibits the reaction [Cisplatin results in decreased cell growth]], in Lung, Cell Line, Tumor (PMID 29690507)
- eprenetapopt inhibits the reaction [[Oxygen deficiency results in decreased susceptibility to Cisplatin] which results in increased cell growth], in Lung, Cell Line, Tumor (PMID 29690507)
- eprenetapopt promotes the reaction [[Oxygen deficiency co-treated with Cisplatin] results in decreased cell growth], in Lung, Cell Line, Tumor (PMID 29690507)
- genipin affects the reaction [Oxygen deficiency affects cell growth], in HCT116 Cells (PMID 29630948)
- Oxygen deficiency affects cell growth, in HCT116 Cells (PMID 29630948)
- [Oxygen deficiency co-treated with Cisplatin] results in decreased cell growth, in Lung, Cell Line, Tumor (PMID 29690507)
- [Oxygen deficiency co-treated with eprenetapopt] results in decreased cell growth, in Lung, Cell Line, Tumor (PMID 29690507)
- Oxygen deficiency inhibits the reaction [Cisplatin results in decreased cell growth], in Lung, Cell Line, Tumor (PMID 29690507)
- [Oxygen deficiency results in decreased susceptibility to Cisplatin] which results in increased cell growth, in Lung, Cell Line, Tumor (PMID 29690507)
- [Oxygen deficiency results in decreased susceptibility to Gemcitabine] which results in increased cell growth, in Pancreas, Cell Line, Tumor (PMID 26887594)
- ABCA1 protein inhibits the reaction [MIR20A mRNA promotes the reaction [Oxygen deficiency results in increased cell migration]], in Pulmonary Artery, Myocytes, Smooth Muscle, Cells, Cultured (PMID 32720422)
- AKT1 protein modified form inhibits the reaction [trichostatin A inhibits the reaction [Oxygen deficiency results in increased cell migration]], in Synovial Membrane, Fibroblasts, Cells, Cultured (PMID 26509796)
- Celecoxib inhibits the reaction [Oxygen deficiency results in increased cell migration], in Prostate, Cell Line, Tumor (PMID 26087400)
- genipin affects the reaction [Oxygen deficiency affects cell migration], in HCT116 Cells (PMID 29630948)
- MIR20A mRNA promotes the reaction [Oxygen deficiency results in increased cell migration], in Pulmonary Artery, Myocytes, Smooth Muscle, Cells, Cultured (PMID 32720422)
- Oxygen deficiency affects cell migration, in HCT116 Cells (PMID 29630948)
- Oxygen deficiency results in increased cell migration, in Umbilicus, Fetal Blood, Cells, Cultured (PMID 22652775)
- Oxygen deficiency results in increased cell migration, in Human Umbilical Vein Endothelial Cells (PMID 25044713)
- Oxygen deficiency results in increased cell migration, in Synovial Membrane, Fibroblasts, Cells, Cultured (PMID 26509796)
- Oxygen deficiency results in increased cell migration, in Killer Cells, Natural (PMID 27129235)
- Oxygen deficiency results in increased cell migration, in Prostate, Cell Line, Tumor (PMID 26087400)
- Oxygen deficiency results in increased cell migration, in Pulmonary Artery, Myocytes, Smooth Muscle, Cell Line (PMID 29984229)
- Oxygen deficiency results in increased cell migration, in Pulmonary Artery, Endothelial Cells, Cell Line (PMID 29984229)
- Oxygen deficiency results in increased cell migration, in Pulmonary Artery, Myocytes, Smooth Muscle, Cells, Cultured (PMID 32720422)
- TNFRSF8 protein inhibits the reaction [Oxygen deficiency results in increased cell migration], in Pulmonary Artery, Myocytes, Smooth Muscle, Cell Line (PMID 29984229)
- TNFRSF8 protein inhibits the reaction [Oxygen deficiency results in increased cell migration], in Pulmonary Artery, Endothelial Cells, Cell Line (PMID 29984229)
- trichostatin A inhibits the reaction [Oxygen deficiency results in increased cell migration], in Synovial Membrane, Fibroblasts, Cells, Cultured (PMID 26509796)
- [3,5-dihydroxy-4'-methoxystilbene co-treated with Oxygen deficiency] results in decreased cell population proliferation, in MCF-7 Cells (PMID 24975222)
- 3,5-dihydroxy-4'-methoxystilbene inhibits the reaction [Oxygen deficiency inhibits the reaction [Doxorubicin results in decreased cell population proliferation]], in MCF-7 Cells (PMID 24975222)
- AHR mutant form promotes the reaction [Oxygen results in decreased cell population proliferation], in Fetus, Lung, Microvessels, Endothelial Cells, Cells, Cultured (PMID 25831079)
- [Ascorbic Acid co-treated with alpha-Tocopherol co-treated with ferulic acid] inhibits the reaction [[Ozone co-treated with Oxygen] results in decreased cell population proliferation], in Keratinocytes (PMID 26270818)
- CBR1 mutant form inhibits the reaction [Oxygen deficiency inhibits the reaction [Doxorubicin results in decreased cell population proliferation]], in MCF-7 Cells (PMID 24975222)
- CPT1A protein affects the reaction [Oxygen deficiency results in decreased cell population proliferation], in Prostate, Cell Line, Tumor (PMID 26087400)
- cyanidin-3-O-beta-glucopyranoside inhibits the reaction [Oxygen deficiency results in decreased cell population proliferation], in Human Umbilical Vein Endothelial Cells (PMID 24518827)
- etomoxir inhibits the reaction [Oxygen inhibits the reaction [Oxygen deficiency results in decreased cell population proliferation]], in Prostate, Cell Line, Tumor (PMID 26087400)
- etomoxir promotes the reaction [Oxygen deficiency results in decreased cell population proliferation], in Prostate, Cell Line, Tumor (PMID 26087400)
- icariin inhibits the reaction [[Oxygen co-treated with Oxygen deficiency] results in decreased cell population proliferation], in Caco-2 Cells (PMID 25472572)
- nickel sulfate promotes the reaction [Oxygen deficiency results in increased cell population proliferation], in Bone Marrow, Mesoderm, Stem Cells (PMID 23568779)
- Oxygen affects the reaction [Oxygen deficiency affects cell population proliferation], in Prostate, Cell Line, Tumor (PMID 26087400)
- [Oxygen co-treated with Oxygen deficiency] results in decreased cell population proliferation, in Caco-2 Cells (PMID 25472572)
- Oxygen deficiency affects cell population proliferation, in Prostate, Cell Line, Tumor (PMID 26087400)
- Oxygen deficiency inhibits the reaction [Doxorubicin results in decreased cell population proliferation], in MCF-7 Cells (PMID 24975222)
- Oxygen deficiency inhibits the reaction [Etoposide results in decreased cell population proliferation], in Skin, Cell Line, Tumor (PMID 23144690)
- Oxygen deficiency promotes the reaction [HIF1A mutant form results in increased cell population proliferation], in Retina, Cell Line, Tumor (PMID 24860939)
- Oxygen deficiency results in decreased cell population proliferation, in Human Umbilical Vein Endothelial Cells (PMID 24518827)
- Oxygen deficiency results in decreased cell population proliferation, in Prostate, Cell Line, Tumor (PMID 26087400)
- Oxygen deficiency results in increased cell population proliferation, in Epidermis, Keratinocytes, Cells, Cultured (PMID 26082309)
- Oxygen deficiency results in increased cell population proliferation, in Dermis, Fibroblasts, Cells, Cultured (PMID 26082309)
- Oxygen deficiency results in increased cell population proliferation, in Bone Marrow, Mesoderm, Stem Cells (PMID 23568779)
- Oxygen deficiency results in increased cell population proliferation, in Hep G2 Cells (PMID 19958256)
- Oxygen inhibits the reaction [Oxygen deficiency results in decreased cell population proliferation], in Prostate, Cell Line, Tumor (PMID 26087400)
- Oxygen results in decreased cell population proliferation, in Fetus, Lung, Microvessels, Endothelial Cells, Cells, Cultured (PMID 25831079)
- Oxygen results in decreased cell population proliferation, in Colon, Cell Line, Tumor (PMID 28684144)
- [Ozone co-treated with Oxygen] results in decreased cell population proliferation, in Keratinocytes (PMID 26270818)
- [Resveratrol co-treated with Oxygen deficiency] results in decreased cell population proliferation, in MCF-7 Cells (PMID 24975222)
- Resveratrol inhibits the reaction [Oxygen deficiency inhibits the reaction [Doxorubicin results in decreased cell population proliferation]], in MCF-7 Cells (PMID 24975222)
- Oxygen results in decreased cell-substrate adhesion, in Embryonic Stem Cells, Cells, Cultured (PMID 38909692)
- [cobaltous chloride results in decreased abundance of Oxygen] inhibits the reaction [[erastin affects cellular iron ion homeostasis] which results in increased abundance of Iron], in Cervix Uteri, Cell Line, Tumor (PMID 38727079)
- [cobaltous chloride results in decreased abundance of Oxygen] inhibits the reaction [[erastin affects cellular iron ion homeostasis] which results in increased abundance of Iron], in HeLa Cells (PMID 38727079)
- ferrostatin-1 affects the reaction [KDM4A protein affects the reaction [[cobaltous chloride results in decreased abundance of Oxygen] inhibits the reaction [[erastin affects cellular iron ion homeostasis] which results in increased abundance of Iron]]], in Cervix Uteri, Cell Line, Tumor (PMID 38727079)
- ferrostatin-1 affects the reaction [KDM4A protein affects the reaction [[cobaltous chloride results in decreased abundance of Oxygen] inhibits the reaction [[erastin affects cellular iron ion homeostasis] which results in increased abundance of Iron]]], in HeLa Cells (PMID 38727079)
- ferrostatin-1 promotes the reaction [[cobaltous chloride results in decreased abundance of Oxygen] inhibits the reaction [[erastin affects cellular iron ion homeostasis] which results in increased abundance of Iron]], in Cervix Uteri, Cell Line, Tumor (PMID 38727079)
